Foxn4 (MGI:MGI:2151057)
Organism: Mus musculus
Type: Gene Ontology causal activity model

Annotated activities:
- Foxn4 acts causally upstream of or within neuron fate commitment (results in commitment to interneuron) [genetic interaction: PMID 16020526]
- Foxn4 acts causally upstream of or within cell differentiation (occurs in retina; results in acquisition of features of amacrine cell) [mutant phenotype: PMID 15363391]